Organism: Escherichia coli (strain K12 / DH10B)

Sub-pathway: D-glyceraldehyde 3-phosphate and acetaldehyde from 2-deoxy-alpha-D-ribose 1-phosphate
Step 1 of 2: Phosphopentomutase, gene deoB (ECDH10B_4541), UniProt B1XFJ3, EC 5.4.2.7
  2-deoxy-alpha-D-ribose 1-phosphate = 2-deoxy-D-ribose 5-phosphate [RHEA:27658]
  alpha-D-ribose 1-phosphate = D-ribose 5-phosphate [RHEA:18793]
  Cofactors: Mn(2+)
  Location: Cytoplasm
  Evidence for the pathway: by sequence model
Step 2 of 2: Deoxyribose-phosphate aldolase, gene deoC (ECDH10B_4539), UniProt B1XFJ1, EC 4.1.2.4
  2-deoxy-D-ribose 5-phosphate = D-glyceraldehyde 3-phosphate + acetaldehyde [RHEA:12821]
  Location: Cytoplasm
  Evidence for the pathway: by sequence model

Pathway: 2-deoxy-D-ribose 1-phosphate degradation (carbohydrate degradation) in Escherichia coli (strain K12 / DH10B).
